Regulated entity: RAB8A
Type: protein
Organism: Homo sapiens
Identifier: P61006
Protein name: Ras-related protein Rab-8A

Curated causal relations that act on it:
BBsome complex (complex: BBIP1, BBS9, BBS7, BBS5, BBS1, TTC8, BBS4, BBS2) up-regulates the activity of RAB8A by binding.
  Evidence (PMID 17574030; Homo sapiens): Interestingly, the BBSome is required for ciliogenesis but is dispensable for centriolar satellite function. This ciliogenic function is mediated in part by the Rab8 GDP/GTP exchange factor, which localizes to the basal body and contacts the BBSome.

CEP290 (Centrosomal protein of 290 kDa) up-regulates the activity of RAB8A by binding.
  Evidence (PMID 18694559; Homo sapiens): CEP290 cooperates with Rab8a to promote ciliogenesis and this function is antagonized by CP110. CEP290 recruits Rab8a to centrosomes. Depletion of CEP290 results in a significant decrease of Rab8a at the centrosome and at the cilium, raising the possibility that CEP290 first recruits Rab8a through direct protein-protein interactions to the centrosome in cycling cells and later promotes ciliogenesis by allowing the entry of Rab8a into the cilium

RPGR (X-linked retinitis pigmentosa GTPase regulator) up-regulates the activity of RAB8A as a guanine nucleotide exchange factor.
  Evidence (PMID 20631154; Homo sapiens): PGR interacts with the small GTPase RAB8A, which participates in cilia biogenesis and maintenance. We show that RPGR primarily associates with the GDP-bound form of RAB8A and stimulates GDP/GTP nucleotide exchange. RPGR functions as a GEF for RAB8A and RPGR–RAB8A association may facilitate ciliary trafficking.

LRRK2 (Leucine-rich repeat serine/threonine-protein kinase 2) up-regulates the activity of RAB8A by phosphorylation at Thr72 (AGQERFRtITTAYYR).
  Evidence (PMID 32227113; in vitro): In a screen for Rab8A kinases we identify TAK1 and MST3 kinases that can efficiently phosphorylate the Switch II residue Threonine72 (Thr72) in a similar manner as LRRK2 in vitro.  Overall our data suggests that the phosphorylation of Rab8A at Ser111 may influence Switch II-binding by regulators, thus disrupting interactions with its cognate GEF and moderately impairs its interaction with GAPs. The antagonistic interplay between Ser111 phosphorylation and Thr72 phosphorylation is genetically concordant with how respective mutations in PINK1 and LRRK2 cause Parkinson's disease

MAP3K7 (Mitogen-activated protein kinase kinase kinase 7) up-regulates the activity of RAB8A by phosphorylation at Thr72 (AGQERFRtITTAYYR).
  Evidence (PMID 32227113; in vitro): In a screen for Rab8A kinases we identify TAK1 and MST3 kinases that can efficiently phosphorylate the Switch II residue Threonine72 (Thr72) in a similar manner as LRRK2 in vitro.  Overall our data suggests that the phosphorylation of Rab8A at Ser111 may influence Switch II-binding by regulators, thus disrupting interactions with its cognate GEF and moderately impairs its interaction with GAPs. The antagonistic interplay between Ser111 phosphorylation and Thr72 phosphorylation is genetically concordant with how respective mutations in PINK1 and LRRK2 cause Parkinson's disease

STK24 (Serine/threonine-protein kinase 24) up-regulates the activity of RAB8A by phosphorylation at Thr72 (AGQERFRtITTAYYR).
  Evidence (PMID 32227113; in vitro): In a screen for Rab8A kinases we identify TAK1 and MST3 kinases that can efficiently phosphorylate the Switch II residue Threonine72 (Thr72) in a similar manner as LRRK2 in vitro.  Overall our data suggests that the phosphorylation of Rab8A at Ser111 may influence Switch II-binding by regulators, thus disrupting interactions with its cognate GEF and moderately impairs its interaction with GAPs. The antagonistic interplay between Ser111 phosphorylation and Thr72 phosphorylation is genetically concordant with how respective mutations in PINK1 and LRRK2 cause Parkinson's disease

PINK1 (Serine/threonine-protein kinase PINK1, mitochondrial) down-regulates the activity of RAB8A by phosphorylation at Ser111 (RNIEEHAsADVEKMI).
  Evidence (PMID 31361120; in vitro): For Rab8a, it was shown that serine 111 phosphorylation (pS111) is dependent on the protein kinase PINK1 and that mimicking the phosphorylation at S111 by a serine/glutamate substitution (S111E) impaired Rab8a activation by its cognate nucleotide exchange factor (GEF) Rabin8.